Organism: Campylobacter fetus subsp. fetus (strain 82-40)

Sub-pathway: UMP from uracil
Step 1 of 1: Uracil phosphoribosyltransferase, gene upp (CFF8240_1559), UniProt A0RR59, EC 2.4.2.9
  UMP + diphosphate = 5-phospho-alpha-D-ribose 1-diphosphate + uracil [RHEA:13017]
  Cofactors: Mg(2+)
  Regulation: Allosterically activated by GTP.
  Function: Catalyzes the conversion of uracil and 5-phospho-alpha-D-ribose 1-diphosphate (PRPP) to UMP and diphosphate.
  Evidence for the pathway: by sequence model

Pathway: UMP biosynthesis via salvage pathway (pyrimidine metabolism) in Campylobacter fetus subsp. fetus (strain 82-40).
